MNXR199961: reaction in the MetaNetX namespace

Reaction: diphosphate + L-lysyl-[MxcG non-ribosomal peptide synthase] + AMP = L-lysine + a holo-[MxcG non-ribosomal peptide synthase] + ATP
Mass and charge balanced.
EC numbers: 6.2.1.an

The same reaction in each source database:
- MetaCyc RXN-23309: L-lysine + a holo-[MxcG non-ribosomal peptide synthase] + ATP => L-lysyl-[MxcG non-ribosomal peptide synthase] + AMP + diphosphate
